WDR52: innate immunity interactions
Curated in InnateDB. Organism: Homo sapiens.

- WDR52 interacts with POLR2F (transcriptional regulation; WDR52 dna). chromatin immunoprecipitation assay, lymphocyte, Burkitt lymphoma cell line, PMID 23994473